MNXR187524: reaction in the MetaNetX namespace

Reaction: a monoglyceride + H2O = Fatty-Acids + glycerol
Not balanced or not checked.
Compounds:
- a monoglyceride (MNXM162272; metacycM:Monoacylglycerols)
- H2O (WATER; mnx:WATER), H2O, charge 0, SMILES [H]O[H]
- Fatty-Acids (MNXM728578; seedM:cpd27058), CHO2*, charge 0, SMILES [*]C(=O)O[H]
- glycerol (MNXM89612; chebi:17754), C3H8O3, charge 0, SMILES OCC(O)CO

The same reaction in each source database:
- ModelSEED rxn47578: H2O + Monoacylglycerols = H+ + Glycerol + Fatty-Acids
